# YtcD regulon

Organism: Bacillus amyloliquefaciens FZB42
Source: RegPrecise 3
Regulator type: Transcription factor
Regulation mode: activator
Size: 3 genes in 2 operons
Method: comparative genomics reconstruction; positions are relative to the first gene's start codon

Regulated operons:
Operon ytbD-ytbE
  Site: AAAAGTACGTTCTTTT at -135 (score 6.1)
  ytbD (RBAM_026080): Putative transporter, MFS family
  ytbE (RBAM_026090): Putative aldo/keto reductase
Operon ytcD
  Site: AAAAGAACGTACTTTT at -64 (score 6.1)
  ytcD (RBAM_026070): Transcriptional regulator, HxlR family

Regulator family: HxlR
Regulator locus tag: RBAM_026070
Regulog: YtcD - Bacillales
